EC 2.4.1.78: phosphopolyprenol glucosyltransferase (BRENDA)
Reaction: UDP-glucose + polyprenyl phosphate = UDP + polyprenylphosphate-glucose
Class: Transferases > Glycosyltransferases > Hexosyltransferases
Synonyms: glucosyltransferase, uridine diphosphoglucose-polyprenol monophosphate, UDP-glucose:polyprenol monophosphate glucosyltransferase

Protein:
- Rattus norvegicus [Iusem 1984]
- strain 2a, not strain Y; Shigella flexneri [Jankowski 1974]

Natural substrates and products:
- UDP-glucose + ficaprenol phosphate -> UDP + ficaprenolphosphate-glucose; Shigella flexneri [Jankowski 1974]

Substrates and products:
- UDP-glucose + ficaprenol phosphate -> UDP + ficaprenolphosphate-glucose (i.e. mixture of C50, C55 and C66 cis- and trans-polyprenols, most effective lipid glucosylacceptor, phosphate esters of phytol, betulaprenol, mixture of C30-C45 cis- and trans-polyprenols and solanesol, C45 all-trans polyprenol and dolichol, mainly C95 cis- and trans-polyprenols, containing saturated alpha-isoprene residue are poor substrates, UDP-galactose replaces UDP-glucose with crude membrane-preparations, but the product is ficaprenolphosphate-glucose. No substrates are GDP-mannose, UDP-glucuronic acid and UDP-N-acetylglucosamine); Shigella flexneri [Jankowski 1974]

Activators (+):
- androgenic stimulation; Rattus norvegicus [Iusem 1984]
- deoxycholate (stimulates solubilized activity); Shigella flexneri [Jankowski 1974]
- taurocholate (stimulates solubilized activity); Shigella flexneri [Jankowski 1974]
- Triton X-100 (stimulates solubilized activity); Shigella flexneri [Jankowski 1974]

Inhibitors (-):
- UDP (not UMP); Shigella flexneri [Jankowski 1974]

Localisation:
- membrane; Shigella flexneri [Jankowski 1974]
- microsome; Rattus norvegicus [Iusem 1984]

Source tissue:
- epididymis; Rattus norvegicus [Iusem 1984]

pH optimum:
- 7.5 (assay at); Shigella flexneri [Jankowski 1974]

Temperature optimum:
- 37 °C (assay at); Shigella flexneri [Jankowski 1974]

Stability:
- Triton X-100, taurocholate or deoxycholate stabilizes; Shigella flexneri [Jankowski 1974]

References:
[Jankowski 1974] Jankowski, W.; Mankowski, T.; Chojnacki, T. Formation of polyprenol monophosphate glucose in Shigella flexneri (1974), Biochim. Biophys. Acta, 337, 153-162.
[Iusem 1984] Iusem, N.D.; De Larminat, M.A.; Tezon, J.G.; Blaquier, J.A.; Belocopitow, E. Androgen dependence of protein N-glycosylation in rat epididymis (1984), Endocrinology, 114, 1448-1453.